Ammonium metabolism H. pylori (SEED subsystem)

Functional roles, each with the reactions it catalyses.

Aliphatic amidase amiE (EC 3.5.1.4)
  H2O + Acetamide => NH3 + Acetate (rxn00231)
  NH3 + PACT => H2O + H+ + 2-Phenylacetamide (rxn01843)
  H2O + Indole-3-acetamide => NH3 + Indoleacetate (rxn02222)
  H2O + 4-Guanidinobutanamide <=> NH3 + 4-Guanidinobutanoate (rxn02275)
  H2O + Acrylamide => NH3 + Acrylate (rxn03839)
  H2O + Benzamide => NH3 + Benzoate (rxn03869)
L-asparaginase (EC 3.5.1.1)
  H2O + L-Asparagine <=> NH3 + L-Aspartate (rxn00342)
Gamma-glutamyltranspeptidase (EC 2.3.2.2)
  H2O + GSH <=> L-Glutamate + Cys-Gly (rxn00350)
  L-Glutamate + L-3-Cyanoalanine <=> H2O + gamma-Glutamyl-beta-cyanoalanine (rxn02791)
  L-Glutamate + H+ + L-3-Cyanoalanine <=> H2O + CO2 + gamma-Glutamyl-3-aminopropiononitrile (rxn02792)
Glutamate synthase [NADPH] large chain (EC 1.4.1.13)
  NADP + 2 L-Glutamate <=> NADPH + 2-Oxoglutarate + L-Glutamine + H+ (rxn00085)
Carbamoyl-phosphate synthase small chain (EC 6.3.5.5)
  H2O + 2 ATP + L-Glutamine + H2CO3 <=> 2 ADP + Phosphate + L-Glutamate + 2 H+ + Carbamoylphosphate (rxn00414)
NADP-specific glutamate dehydrogenase (EC 1.4.1.4)
  H2O + NADP + L-Glutamate <=> NADPH + NH3 + 2-Oxoglutarate + H+ (rxn00184)
Arginase (EC 3.5.3.1)
  H2O + L-Arginine => Ornithine + Urea (rxn00394)
Urease alpha subunit (EC 3.5.1.5)
  H2O + 2 H+ + Urea => CO2 + 2 NH3 (rxn00101)
Glutamine synthetase type I (EC 6.3.1.2)
  ATP + NH3 + L-Glutamate <=> ADP + Phosphate + L-Glutamine + H+ (rxn00187)
  ATP + NH3 + Undecaprenyl-diphospho-N-acetylmuramoyl-(N-acetylglucosamine)-L-alanyl-D-glutamyl-L-lysyl-D-alanyl-D-alanine <=> ADP + Phosphate + H+ + Undecaprenyl-diphospho-N-acetylmuramoyl-(N-acetylglucosamine)-L-alanyl-D-glutaminyl-L-lysyl-D-alanyl-D-alanine (rxn03406)
  ATP + NH3 + Undecaprenyl-diphospho-N-acetylmuramoyl-(N-acetylglucosamine)-L-alanyl-gamma-D-glutamyl-L-lysyl-D-alanyl-D-alanine <=> ADP + Phosphate + H+ + Undecaprenyl-diphospho-N-acetylmuramoyl-(N-acetylglucosamine)-L-alanyl-D-isoglutaminyl-L-lysyl-D-alanyl-D-alanine (rxn03407)
  ATP + NH3 + Undecaprenyl-diphospho-N-acetylmuramoyl--N-acetylglucosamine-L-ala-D-glu-meso-2-6-diaminopimeloyl-D-ala-D-ala <=> ADP + Phosphate + H+ + Undecaprenyl-diphospho-N-acetylmuramoyl-(N-acetylglucosamine)-L-alanyl-D-glutaminyl-meso-2,6-diaminopimeloyl-D-alanyl-D-alanine (rxn03409)
Para-aminobenzoate synthase, amidotransferase component (EC 2.6.1.85)
  L-Glutamine + Chorismate <=> L-Glutamate + ADC (rxn01257)
Para-aminobenzoate synthase, aminase component (EC 2.6.1.85)
  L-Glutamine + Chorismate <=> L-Glutamate + ADC (rxn01257)
Aminodeoxychorismate lyase (EC 4.1.3.38)
  ADC => Pyruvate + H+ + ABEE (rxn03841)

Class: Experimental Subsystems